Reaction: demethylphylloquinol (MNXM11334) + 3-dehydroquinate (MNXM736874) = demethylphylloquinone (MNXM35431) + L-quinate (MNXM736788)
Mass and charge balanced.
Compounds:
- demethylphylloquinol (MNXM11334; chebi:87844), C30H46O2, charge 0, SMILES C/C(=C\CC1=CC(O)=C2C=CC=CC2=C1O)CCC[C@H](C)CCC[C@H](C)CCCC(C)C
- 3-dehydroquinate (MNXM736874; chebi:32364), C7H9O6, charge -1, SMILES O=C1C[C@@](O)(C(=O)[O-])C[C@@H](O)[C@@H]1O
- demethylphylloquinone (MNXM35431; chebi:31087), C30H44O2, charge 0, SMILES C/C(=C\CC1=CC(=O)C2=C(C=CC=C2)C1=O)CCC[C@H](C)CCC[C@H](C)CCCC(C)C
- L-quinate (MNXM736788; chebi:29751), C7H11O6, charge -1, SMILES O=C([O-])[C@]1(O)C[C@@H](O)[C@@H](O)[C@H](O)C1

The same reaction in each source database:
- ModelSEED: Quinate + Demethylphylloquinone = 5-Dehydroquinate + 3-phytyl-1,4-naphtoquinol

Names: quinate dehydrogenase (quinone); 1.1.99.25-RXN.c.metaexp.CPD-12830_CPD-6947; NAD(P)+-independent quinate dehydrogenase; quinate:pyrroloquinoline-quinone 5-oxidoreductase; quinate:quinol 3-oxidoreductase; 1.1.99.25-RXN.e.metaexp.CPD-12830_CPD-6947; quinate/shikimate dehydrogenase (quinone)
EC numbers: 1.1.5.8 (quinate/shikimate dehydrogenase (quinone))
Source identifiers: ModelSEED rxn35595, ModelSEED rxn35602
MetaNetX MNXR180982
